MNXR136662: 2_Methylacyl_CoA_dehydrogenase

Reaction: FADH2 (MNXM1105762) + M_Methylacrylyl_CoA (MNXM12164) = M_Isobutyryl_CoA (MNXM12163) + FAD (MNXM1364149)
Not balanced or not checked.

The same reaction in each source database:
- ModelSEED rxn11390 (2_Methylacyl_CoA_dehydrogenase; 2MACOAD): FAD + M_Isobutyryl_CoA = FADH2 + M_Methylacrylyl_CoA
